# n (R)-3-Hydroxybutanoyl-CoA <=> Poly-beta-hydroxybutyrate + n CoA
KEGG reaction R04254

Equation:
n (R)-3-Hydroxybutanoyl-CoA <=> Poly-beta-hydroxybutyrate + n CoA

Compounds:
  CoA (C00010, C21H36N7O16P3S)
  (R)-3-Hydroxybutanoyl-CoA (C03561, C25H42N7O18P3S)
  Poly-beta-hydroxybutyrate (C06143, (C4H6O2)n)

Substrate-product pairs:
  CoA / (R)-3-Hydroxybutanoyl-CoA (RC00004)

Pathways:
  Butanoate metabolism (map00650)
  Metabolic pathways (map01100)

Enzymes:
  poly[(R)-3-hydroxyalkanoate] polymerase (EC 2.3.1.304)

Orthologs:
  poly[(R)-3-hydroxyalkanoate] polymerase subunit PhaC (phaC, phbC, K03821)
  poly[(R)-3-hydroxyalkanoate] polymerase subunit PhaE (phaE, K22881)
